Organism: Dianthus caryophyllus (Carnation) (Clove pink)

Sub-pathway: agmatine from L-arginine
Step 1 of 1: Arginine decarboxylase, gene ADC, UniProt Q96412, EC 4.1.1.19
  L-arginine + H(+) = agmatine + CO2 [RHEA:17641]
  Cofactors: pyridoxal 5'-phosphate, Mg(2+)

Pathway: agmatine biosynthesis (amine and polyamine biosynthesis) in Dianthus caryophyllus (Carnation) (Clove pink).
